4-[(4E,6E)-3-oxo-7-phenylhepta-4,6-dien-1-yl]cyclohexa-3,5-diene-1,2-dione (cpd23292) in ModelSEED biochemistry

formula C19H16O3, charge 0, mass 292.0; SMILES O=C(/C=C/C=C/c1ccccc1)CCC1=CC(=O)C(=O)C=C1; InChIKey ACTWFMHQVJBPRM-KBXRYBNXSA-N

MetaCyc CPD-12204

Formed in:
- 1-phenyl-7-(3,4-dihydroxyphenyl)-hepta-1,3-dien-5-one <=> 2 H+ + 4-[(4E,6E)-3-oxo-7-phenylhepta-4,6-dien-1-yl]cyclohexa-3,5-diene-1,2-dione (rxn21576)
Consumed in:
- 4-[(4E,6E)-3-oxo-7-phenylhepta-4,6-dien-1-yl]cyclohexa-3,5-diene-1,2-dione <=> 2-hydroxy-9-phenyl-phenalen-1-one (rxn21577)